Pathway: oxidative phosphorylation
Organism: Plecturocebus donacophilus (Bolivian gray titi monkey) (Callicebus donacophilus)

Class: Energy metabolism

Member: Cytochrome c oxidase subunit 5A, mitochondrial, gene COX5A, UniProt B0VYY1
  Location: Mitochondrion inner membrane; Peripheral membrane protein; Matrix side
  Function: Component of the cytochrome c oxidase, the last enzyme in the mitochondrial electron transport chain which drives oxidative phosphorylation. The respiratory chain contains 3 multisubunit complexes succinate dehydrogenase (complex II, CII), ubiquinol-cytochrome c oxidoreductase (cytochrome b-c1 complex, complex III, CIII) and cytochrome c oxidase (complex IV, CIV), that cooperate to transfer electrons derived from NADH and succinate to molecular oxygen, creating an electrochemical gradient over the inner membrane that drives transmembrane transport and the ATP synthase. Cytochrome c oxidase is the component of the respiratory chain that catalyzes the reduction of oxygen to water. Electrons originating from reduced cytochrome c in the intermembrane space (IMS) are transferred via the dinuclear copper A center (CU(A)) of subunit 2 and heme A of subunit 1 to the active site in subunit 1, a binuclear center (BNC) formed by heme A3 and copper B (CU(B)). The BNC reduces molecular oxygen to 2 water molecules using 4 electrons from cytochrome c in the IMS and 4 protons from the mitochondrial matrix.
  Evidence for the pathway: by similarity
Member: Cytochrome c oxidase subunit 6C, gene COX6C, UniProt Q7YRK0
  Location: Mitochondrion inner membrane; Single-pass membrane protein
  Function: Component of the cytochrome c oxidase, the last enzyme in the mitochondrial electron transport chain which drives oxidative phosphorylation. The respiratory chain contains 3 multisubunit complexes succinate dehydrogenase (complex II, CII), ubiquinol-cytochrome c oxidoreductase (cytochrome b-c1 complex, complex III, CIII) and cytochrome c oxidase (complex IV, CIV), that cooperate to transfer electrons derived from NADH and succinate to molecular oxygen, creating an electrochemical gradient over the inner membrane that drives transmembrane transport and the ATP synthase. Cytochrome c oxidase is the component of the respiratory chain that catalyzes the reduction of oxygen to water. Electrons originating from reduced cytochrome c in the intermembrane space (IMS) are transferred via the dinuclear copper A center (CU(A)) of subunit 2 and heme A of subunit 1 to the active site in subunit 1, a binuclear center (BNC) formed by heme A3 and copper B (CU(B)). The BNC reduces molecular oxygen to 2 water molecules using 4 electrons from cytochrome c in the IMS and 4 protons from the mitochondrial matrix.
  Evidence for the pathway: by similarity
